EC 2.1.1.140: (S)-coclaurine-N-methyltransferase (BRENDA)
Reaction: S-adenosyl-L-methionine + (S)-Coclaurine = S-adenosyl-L-homocysteine + (S)-N-methylcoclaurine
Class: Transferases > Transferring one-carbon groups > Methyltransferases
Synonyms: (S)-Coclaurine N-methyltransferase, 6OMT, CjCNMT, CMT, CNMT, CNMT protein, coclaurine N-methyltransferase, coclaurine-N-methyltransferase, S-adenosyl-L-methionine:coclaurine N-methyltransferase
BRENDA pathways: (S)-reticuline biosynthesis
KEGG pathways: Biosynthesis of secondary metabolites; Isoquinoline alkaloid biosynthesis
MetaCyc pathways: (S)-reticuline biosynthesis I

Protein:
- Berberis canadensis, Berberis koetineana, Berberis stolonifera, Bocconia cordata, Cocculus trilobus, Corydalis vaginans, Eschscholzia californica, Fumaria officinalis, Lamprocapnos spectabilis, Stephania delavayi, Thalictrum dasycarpum, Thalictrum flavum, Thalictrum glaucum, Tinospora cordifolia, Tinospora fragosa, Peumus boldus, Coptis japonica, Escherichia coli, Papaver somniferum, Aspergillus fumigatus [Loeffler 1995, Stadler 1990, Choi 2001, Choi 2002, Ikezawa 2008, Lee 2008, Desgagne-Penix 2012, Baccile 2016]
- L. cv. Marianne and cv. Louisianne; Papaver somniferum [Samanani 2006]
- A0A5P9PAN8, A0A5P9PAQ9, A0A5P9PAT6 (A0A5P9PAN8: isoform CNMT1; A0A5P9PAQ9: isoform CNMT3; A0A5P9PAT6: isoform CNMT2); Stephania intermedia [Zhao 2019]
- CNMT (Q7XB08); Papaver somniferum [Facchini 2003, Pathak 2013, Galanie 2015]
- CNMT (Q7XB08) (cv. Marianne, opium poppy); Papaver somniferum [Liscombe 2007]
- cnmt (Q948P7); Coptis japonica [Chang 2015, Bennett 2018, Morris 2020]

Natural substrates and products:
- (S)-coclaurine + S-adenosyl-L-methionine -> S-adenosyl-L-homocysteine + (S)-N-methylcoclaurine; Eschscholzia californica, Lamprocapnos spectabilis, Fumaria officinalis, Berberis koetineana, Berberis stolonifera, Bocconia cordata, Corydalis vaginans, Stephania delavayi, Tinospora cordifolia, Berberis canadensis, Cocculus trilobus, Tinospora fragosa, Thalictrum dasycarpum, Thalictrum flavum, Thalictrum glaucum, Coptis japonica [Loeffler 1995, Choi 2001]
- S-Adenosyl-L-methionine + (S)-coclaurine -> ? (pathway for the biosynthesis of the benzyltetrahydroisoquinoline alkaloid reticuline: (S)-norcoclaurine is stereoselectively metabolized to (S)-reticuline via (S)-coclaurine, (S)-N-methylcoclaurine and (S)-3'-hydroxy-N-methylcoclaurine); Eschscholzia californica, Berberis stolonifera, Peumus boldus [Stadler 1990]
- S-adenosyl-L-methionine + (S)-coclaurine -> S-adenosyl-L-homocysteine + (S)-N-methylcoclaurine; Papaver somniferum [Liscombe 2007, Desgagne-Penix 2012, Pathak 2013]
- S-adenosyl-L-methionine + (S)-coclaurine -> S-adenosyl-L-homocysteine + (S)-N-methylcoclaurine (isoquinoline alkaloid biosynthesis); Coptis japonica, Escherichia coli [Choi 2002, Lee 2008]

Substrates and products:
- involvement in magnoflorine biosynthesis determined, crude enzyme preparation of recombinant CNMT protein analyzed, recombinant CjCNMT protein shown to convert (S)-corytuberine to magnoflorine; Coptis japonica [Ikezawa 2008]
- no activity with (R,S)-scoulerine, 1,2,3,4-tetrahydroisoquinoline, 1,2,3,4-tetrahydro-3-isoquinolinecarboxylic acid or (+)-emetine; Coptis japonica [Choi 2001]
- no activity with: (R,S)-scoulerine, 1,2,3,4-tetrahydroisoquinoline and 1,2,3,4-tetrahydro-3-isoquinoline carboxylic acid (+)-emetine; Coptis japonica [Choi 2002]
- (R)-coclaurine + S-adenosyl-L-methionine -> S-adenosyl-L-homocysteine + (R)-N-methylcoclaurine; Coptis japonica [Choi 2001]
- (R,S)-6-O-methylnorlaudanosoline + S-adenosyl-L-methionine -> S-adenosyl-L-homocysteine + (R,S)-N-methyl-6-O-methyl-norlaudanosoline; Coptis japonica [Choi 2001]
- (R,S)-norlaudanosoline + S-adenosyl-L-methionine -> S-adenosyl-L-homocysteine + (R,S)-N-methylnorlaudanosoline; Coptis japonica [Choi 2001]
- (R,S)-norreticuline + S-adenosyl-L-methionine -> S-adenosyl-L-homocysteine + (R,S)-N-methylnorreticuline; Coptis japonica [Choi 2001]
- (S)-coclaurine + S-adenosyl-L-methionine -> S-adenosyl-L-homocysteine + (S)-N-methylcoclaurine (strictly stereospecific, only (S)-coclaurine is N-methylated); Tinospora cordifolia [Loeffler 1995]
- (S)-norcoclaurine + S-adenosyl-L-methionine -> S-adenosyl-L-homocysteine + (R)-N-methylnorcoclaurine (strictly stereospecific, only (S)-norcoclaurine is N-methylated); Tinospora cordifolia [Loeffler 1995]
- 1-methyl-6,7-dimethoxy-1,2,3,4-tetrahydroisoquinoline + S-adenosyl-L-methionine -> N-methyl-1-methyl-6,7-dimethoxy-1,2,3,4-tetrahydroisoquinoline + S-adenosyl-L-methionine; Coptis japonica [Choi 2001]
- 6,7-dimethoxy-1,2,3,4-tetrahydroisoquinoline + S-adenosyl-L-methionine -> N-methyl-6,7-dimethoxy-1,2,3,4-tetrahydroisoquinoline + S-adenosyl-L-methionine; Coptis japonica [Choi 2001]
- S-adenosyl-L-methionine + (R)-coclaurine -> S-adenosyl-L-homocysteine + (R)-N-methylcoclaurine; Stephania intermedia [Zhao 2019]
- S-adenosyl-L-methionine + (R)-coclaurine -> S-adenosyl-L-homocysteine + (R)-N-methylcoclaurine (122% of the activity with (S)-coclaurine); Coptis japonica [Choi 2001]
- S-adenosyl-L-methionine + (R)-coclaurine -> S-adenosyl-L-homocysteine + (R)-N-methylcoclaurine (240% of the activity with (R,S)-norreticuline); Coptis japonica [Choi 2002]
- S-adenosyl-L-methionine + (R)-N-methylcoclaurine -> S-adenosyl-L-homocysteine + (R)-magnocurarine; Stephania intermedia [Zhao 2019]
- S-adenosyl-L-methionine + (R,S)-6-O-methylnorlaudanosoline -> S-adenosyl-L-homocysteine + (R,S)-6-O-methyllaudanosoline; Coptis japonica [Chang 2015]
- S-adenosyl-L-methionine + (R,S)-6-O-methylnorlaudanosoline -> S-adenosyl-L-homocysteine + (R,S)-N-methyl-6-O-methylnorlaudanosoline (38% of the activity with (S)-coclaurine); Coptis japonica [Choi 2001]
- S-adenosyl-L-methionine + (R,S)-6-O-methylnorlaudanosoline -> S-adenosyl-L-homocysteine + (R,S)-N-methyl-6-O-methylnorlaudanosoline (69% of the activity with (R,S)-norreticuline); Coptis japonica [Choi 2002]
- S-adenosyl-L-methionine + (R,S)-norlaudanosoline -> S-adenosyl-L-homocysteine + (R,S)-N-methylnorlaudanosoline (48% of the activity with (S)-coclaurine); Coptis japonica [Choi 2001]
- S-adenosyl-L-methionine + (R,S)-norlaudanosoline -> S-adenosyl-L-homocysteine + (R,S)-N-methylnorlaudanosoline (49% of the activity with (R,S)-norreticuline); Coptis japonica [Choi 2002]
- S-adenosyl-L-methionine + (R,S)-norreticuline -> S-adenosyl-L-homocysteine + (R,S)-N-methylnorreticuline (55% of the activity with (S)-coclaurine); Coptis japonica [Choi 2001]
- S-adenosyl-L-methionine + (RS)-coclaurine -> S-adenosyl-L-homocysteine + (RS)-N-methylcoclaurine; Coptis japonica [Bennett 2018]
- S-adenosyl-L-methionine + (S)-coclaurine -> S-adenosyl-L-homocysteine + (S)-N-methylcoclaurine; Coptis japonica [Morris 2020]
- S-adenosyl-L-methionine + (S)-coclaurine -> S-adenosyl-L-homocysteine + (S)-N-methylcoclaurine (analysis of the evolutionary recruitment of enzymes into plant alkaloid pathways); Papaver somniferum [Liscombe 2007]
- S-adenosyl-L-methionine + (S)-coclaurine -> S-adenosyl-L-homocysteine + (S)-N-methylcoclaurine (expression systems tested by analyzing recombinant CMT protein); Escherichia coli [Lee 2008]
- S-adenosyl-L-methionine + (S)-coclaurine -> S-adenosyl-L-homocysteine + (S)-N-methylcoclaurine (sequential bi-substrate mechanism, ordered bi bi or rapid equilibrium random bi bi); Coptis japonica [Choi 2001]
- S-adenosyl-L-methionine + (S)-coclaurine -> S-adenosyl-L-homocysteine + (S)-N-methylcoclaurine (sequential mechanism, 153% of the activity with (R,S)-norreticuline); Coptis japonica [Choi 2002]
- S-Adenosyl-L-methionine + (S)-coclaurine -> S-Adenosyl-L-homocysteine + N-methylcoclaurine; Eschscholzia californica, Berberis stolonifera, Peumus boldus [Stadler 1990]
- S-adenosyl-L-methionine + (S)-N-methylcoclaurine -> S-adenosyl-L-homocysteine + ? (weak activity); Coptis japonica [Morris 2020]
- S-adenosyl-L-methionine + (S)-reticuline -> S-adenosyl-L-homocysteine + (S)-tembetarine; Coptis japonica [Morris 2020]
- S-adenosyl-L-methionine + 1-methyl-6,7-dihydroxy-1,2,3,4-tetrahydroisoquinoline -> S-adenosyl-L-homocysteine + 6,7-dihydroxy-1,N-dimethyl-1,2,3,4-tetrahydroisoquinoline (10% of the activity with (S)-coclaurine); Coptis japonica [Choi 2001]
- S-adenosyl-L-methionine + 1-methyl-6,7-dihydroxy-1,2,3,4-tetrahydroisoquinoline -> S-adenosyl-L-homocysteine + 6,7-dihydroxy-1,N-dimethyl-1,2,3,4-tetrahydroisoquinoline (15% of the activity with (R,S)-norreticuline); Coptis japonica [Choi 2002]
- S-adenosyl-L-methionine + 6,7-dimethoxy-1,2,3,4-tetrahydroisoquinoline -> S-adenosyl-L-homocysteine + 6,7-dimethoxy-N-methyl-1,2,3,4-tetrahydroisoquinoline (39% of the activity with (S)-coclaurine); Coptis japonica [Choi 2001]
- S-adenosyl-L-methionine + 6,7-dimethoxy-N-methyl-1,2,3,4-tetrahydroisoquinoline -> S-adenosyl-L-homocysteine + 6,7-dimethoxy-1,2,3,4-tetrahydroisoquinoline (180% of the activity with (R,S)-norreticuline); Coptis japonica [Choi 2002]
- S-adenosyl-L-methionine + heliamine -> S-adenosyl-L-homocysteine + N-methylheliamine; Coptis japonica [Bennett 2018]

Cofactors:
- S-adenosyl-L-methionine; Papaver somniferum [Desgagne-Penix 2012]

Metals and ions:
- no metal ion requirement; Coptis japonica [Choi 2001]
- Ca2+ (25% increase in activity at 5 mM Ca2+); Coptis japonica [Choi 2001]
- Ca2+ (5 mM, 25% increase in activity); Coptis japonica [Choi 2001]

Inhibitors (-):
- no inhibition by PCMB, iodoacetamide; not inhibited by EDTA, iodoacetamide, p-chloromercuribenzoate; Coptis japonica [Choi 2001]
- Co2+ (5 mM, 37% inhibition); Coptis japonica [Choi 2002]
- Co2+ (5 mM, 75% inhibition; 75% inhibition at 5 mM Co2+); Coptis japonica [Choi 2001]
- Cu2+ (47% inhibition at 5 mM Cu2+; 5 mM, 47% inhibition); Coptis japonica [Choi 2001]
- Cu2+ (5 mM, 52% inhibition); Coptis japonica [Choi 2002]
- Mn2+ (5 mM, 52% inhibition); Coptis japonica [Choi 2002]
- Mn2+ (57% inhibition at 5 mM Mn2+; 5 mM, 57% inhibition); Coptis japonica [Choi 2001]
- S-adenosyl-L-methionine (50% inhibition at 0.062 mM, substrate (S)-coclaurine); Tinospora cordifolia [Loeffler 1995]

Ki:
- 0.062 mM for S-adenosyl-L-methionine (substrate (S)-coclaurine); Tinospora cordifolia [Loeffler 1995]

KM:
- 0.0102 mM for (S)-Coclaurine (wild-type, pH 8.0, 30°C); Coptis japonica [Morris 2020]
- 0.04 mM for (S)-Coclaurine; Tinospora cordifolia [Loeffler 1995]
- 0.04 mM for S-adenosyl-L-methionine; Tinospora cordifolia [Loeffler 1995]
- 0.05 mM for (S)-norcoclaurine (probably allosteric enzyme, Hill coeffizient 2.6); Tinospora cordifolia [Loeffler 1995]
- 0.0559 mM for (S)-N-methylcoclaurine (mutant E204G, pH 8.0, 30°C); Coptis japonica [Morris 2020]
- 0.072 mM for (S)-N-methylcoclaurine (wild-type, pH 8.0, 30°C); Coptis japonica [Morris 2020]
- 0.0746 mM for (R)-coclaurine (pH 9, 37°C); Stephania intermedia [Zhao 2019]
- 0.0799 mM for (S)-Coclaurine (mutant E204G, pH 8.0, 30°C); Coptis japonica [Morris 2020]
- 0.0922 mM for (R)-coclaurine (pH 9, 37°C); Stephania intermedia [Zhao 2019]
- 0.0971 mM for (R)-coclaurine (pH 9, 37°C); Stephania intermedia [Zhao 2019]
- 0.16 mM for (R,S)-norreticuline (recombinant CNMT); Coptis japonica [Choi 2002]
- 0.265 mM for (RS)-coclaurine (wild-type, pH not specified in the publication, temperature not specified in the publication); Coptis japonica [Bennett 2018]
- 0.311 mM for heliamine (wild-type, pH not specified in the publication, temperature not specified in the publication); Coptis japonica [Bennett 2018]
- 0.38 mM for (R,S)-norreticuline; Coptis japonica [Choi 2001]
- 0.39 mM for S-adenosyl-L-methionine (recombinant CNMT); Coptis japonica [Choi 2002]
- 0.601 mM for (RS)-coclaurine (mutant Y328A, pH not specified in the publication, temperature not specified in the publication); Coptis japonica [Bennett 2018]
- 0.65 mM for S-adenosyl-L-methionine; Coptis japonica [Choi 2001]
- 1.033 mM for (RS)-coclaurine (mutant W329A, pH not specified in the publication, temperature not specified in the publication); Coptis japonica [Bennett 2018]
- 1.565 mM for heliamine (mutant W329A, pH not specified in the publication, temperature not specified in the publication); Coptis japonica [Bennett 2018]
- 1.726 mM for (RS)-coclaurine (mutant F332A, pH not specified in the publication, temperature not specified in the publication); Coptis japonica [Bennett 2018]
- 2.096 mM for heliamine (mutant Y328A, pH not specified in the publication, temperature not specified in the publication); Coptis japonica [Bennett 2018]

kcat:
- 0.00031 s-1 for (S)-N-methylcoclaurine (wild-type, pH 8.0, 30°C); Coptis japonica [Morris 2020]
- 0.01 s-1 for (RS)-coclaurine (mutant W329A, pH not specified in the publication, temperature not specified in the publication); Coptis japonica [Bennett 2018]
- 0.02 s-1 for (RS)-coclaurine (mutant F332A, pH not specified in the publication, temperature not specified in the publication); Coptis japonica [Bennett 2018]
- 0.12 s-1 for (RS)-coclaurine (mutant Y328A, pH not specified in the publication, temperature not specified in the publication); Coptis japonica [Bennett 2018]
- 0.14 s-1 for heliamine (mutant W329A, pH not specified in the publication, temperature not specified in the publication); Coptis japonica [Bennett 2018]
- 0.2 s-1 for heliamine (mutant Y328A, pH not specified in the publication, temperature not specified in the publication); Coptis japonica [Bennett 2018]
- 0.249 s-1 for (S)-Coclaurine (mutant E204G, pH 8.0, 30°C); Coptis japonica [Morris 2020]
- 0.436 s-1 for (S)-N-methylcoclaurine (mutant E204G, pH 8.0, 30°C); Coptis japonica [Morris 2020]
- 0.53 s-1 for (RS)-coclaurine (wild-type, pH not specified in the publication, temperature not specified in the publication); Coptis japonica [Bennett 2018]
- 0.6 s-1 for heliamine (wild-type, pH not specified in the publication, temperature not specified in the publication); Coptis japonica [Bennett 2018]
- 6.28 s-1 for (S)-Coclaurine (wild-type, pH 8.0, 30°C); Coptis japonica [Morris 2020]

kcat/KM:
- 0.01 mM-1 s-1 for (RS)-coclaurine (mutant F332A, pH not specified in the publication, temperature not specified in the publication); Coptis japonica [Bennett 2018]
- 0.01 mM-1 s-1 for (RS)-coclaurine (mutant W329A, pH not specified in the publication, temperature not specified in the publication); Coptis japonica [Bennett 2018]
- 0.09 mM-1 s-1 for heliamine (mutant W329A, pH not specified in the publication, temperature not specified in the publication); Coptis japonica [Bennett 2018]
- 0.09 mM-1 s-1 for heliamine (mutant Y328A, pH not specified in the publication, temperature not specified in the publication); Coptis japonica [Bennett 2018]
- 0.2 mM-1 s-1 for (RS)-coclaurine (mutant Y328A, pH not specified in the publication, temperature not specified in the publication); Coptis japonica [Bennett 2018]
- 2 mM-1 s-1 for (RS)-coclaurine (wild-type, pH not specified in the publication, temperature not specified in the publication); Coptis japonica [Bennett 2018]
- 2 mM-1 s-1 for heliamine (wild-type, pH not specified in the publication, temperature not specified in the publication); Coptis japonica [Bennett 2018]

Specific activity:
- (S)-corytuberine conversion to magnoflorine shown by crude enzyme preparation of recombinant CNMT protein, magnoflorine biosynthesis by CYP80G2 protein and CjCNMT via (S)-corytuberine as an intermediate in vivo, CjCNMT protein catalyzes the crucial N-methylation step from (S)-coclaurine to (S)-N-methylcoclaurine in (S)-reticuline biosynthesis; Coptis japonica [Ikezawa 2008]
- analysis of inducible expression systems, production of recombinant CMT protein from PprpB promoter 2fold to 4fold higher than that from PT7 promoter, cell growth not reduced after expression form PprpB promoter even when highly induced, propionate-inducible system efficient for protein overproduction that result in growth inhibition, auto-induction experiments performed and protein production monitored; Escherichia coli [Lee 2008]
- phylogenetic analysis reveales a monophyletic clade for (S)-coclaurine N-methyltransferase (CNMT) and (S)-tetrahydroprotoberberine cis-N-methyltransferase (TNMT), 48% identity of amino acid sequence, downstream metabolic role suggests that TNMT derives from gene duplication after more ancient recruitment of CNMT, phylogenetic relationship between CNMT and TNMT provides new insights into evolutionary recruitment of enzymes into plant alkaloid pathways; Papaver somniferum [Liscombe 2007]
- 0.000096 µmol/min/mg (enzyme extract of cell culture, (S)-coclaurine, (R)coclaurine is not methylated); Lamprocapnos spectabilis, Fumaria officinalis [Loeffler 1995]
- 0.0001 µmol/min/mg (enzyme extract of cell culture, (S)-coclaurine, (R)coclaurine is not methylated); Stephania delavayi [Loeffler 1995]
- 0.0003 µmol/min/mg (enzyme extract of cell culture, (S)-coclaurine, (R)coclaurine is not methylated); Thalictrum flavum [Loeffler 1995]
- 0.00065 µmol/min/mg (enzyme extract of cell culture, (S)-coclaurine, (R)coclaurine is not methylated); Thalictrum glaucum [Loeffler 1995]
- 0.00066 µmol/min/mg (enzyme extract of cell culture, (S)-coclaurine, (R)coclaurine is not methylated); Thalictrum dasycarpum [Loeffler 1995]
- 0.0007 µmol/min/mg (enzyme extract of cell culture, (S)-coclaurine, (R)coclaurine is not methylated); Corydalis vaginans [Loeffler 1995]
- 0.00075 µmol/min/mg (enzyme extract of cell culture, (S)-coclaurine, (R)coclaurine is not methylated); Bocconia cordata [Loeffler 1995]
- 0.00077 µmol/min/mg (enzyme extract of cell culture, (S)-coclaurine, (R)coclaurine is not methylated); Cocculus trilobus [Loeffler 1995]
- 0.0008 µmol/min/mg (enzyme extract of cell culture, (S)-coclaurine); Berberis stolonifera [Loeffler 1995]
- 0.0013 µmol/min/mg (enzyme extract of cell culture, (S)-coclaurine, (R)coclaurine is not methylated); Eschscholzia californica [Loeffler 1995]
- 0.002 µmol/min/mg (enzyme extract of cell culture, (S)-coclaurine); Berberis koetineana, Berberis canadensis [Loeffler 1995]
- 0.003 µmol/min/mg (enzyme extract of cell culture, (S)-coclaurine, (R)coclaurine is not methylated); Tinospora fragosa [Loeffler 1995]
- 0.0036 µmol/min/mg (enzyme extract of cell culture, (S)-coclaurine); Tinospora cordifolia [Loeffler 1995]
- 0.017 µmol/min/mg; Coptis japonica [Choi 2001]
- 0.4 µmol/min/mg; Tinospora cordifolia [Loeffler 1995]
- 1.08 µmol/min/mg; Coptis japonica [Choi 2002]

Function:
- malfunction (plants exhibiting reduced CNMT transcript levels show a significant fourfold increase in the relative abundance of papaverine, and a reduction in the accumulation of thebaine and noscapine. Norlaudanine is only detected in CNMT-suppressed plants. The levels of several N-methylated compounds, including N-methylcoclaurine, N,N-dimethylcoclaurine, 4'-O-methyl-N-methylcoclaurine, reticuline, N,N-dimethylreticuline, codamine, laudanine, laudanosine and salutaridine, and four phathelideisoquinoline alkaloids (i.e. narcotoline, noscapine, N,N-dimethylnarcotine and another noscapine-like compound) are also reduced in CNMT-suppressed plants); Papaver somniferum [Desgagne-Penix 2012]
- metabolism (the enzyme is involved in the biosynthesis pathways of alkaloids in Papaver somniferum, overview. Subsequent 6-O-methylation, N-methylation, 3'-hydroxylation and 4'-O-methylation convert (S)-norcoclaurine to (S)-reticuline, which is a branch-point intermediate in the formation of most BIA structural sub-groups, including morphinan (e.g. morphine), phthalideisoquinoline (e.g. noscapine) and benzophenanthridine (e.g. sanguinarine) alkaloids); Papaver somniferum [Desgagne-Penix 2012]
- physiological function (fumisoquin biosynthesis requires the N-methyltransferase FsqC and the FAD-dependent oxidase FsqB, which represent functional analogs of coclaurine N-methyltransferase and berberine bridge enzyme in plants. Deletion of the N-methyltransferase FsqC, phenol 2-monooxygenase FsqG, or FAD-dependent oxidase FsqB in a strain overexpressing FsqA leads to complete abolishment of isoquinoline alkaloid production and accumulation of a series of benzyl pyrroles, including fumipyrrole); Aspergillus fumigatus [Baccile 2016]

Source tissue:
- cell culture; Eschscholzia californica, Berberis stolonifera, Peumus boldus, Coptis japonica [Stadler 1990, Choi 2001, Choi 2002, Ikezawa 2008]
- culture supernatant; Escherichia coli [Lee 2008]
- phloem (sieve elements of the phloem adjacent or proximal to laticifers. Sieve elements in the root and hypocotyl of opium poppy seedlings); Papaver somniferum [Samanani 2006]
- root (CNMT transcripts are detected at moderate level); Papaver somniferum [Facchini 2003]
- root (sequence comparison); Papaver somniferum [Liscombe 2007]

Variants:
- virus-induced gene silencing in opium poppy to functionally characterize six genes potentially involved in papaverine biosynthesis, e.g. the gene encoding coclaurine N-methyltransferase, altered alkaloid content phenotypes, overview. Norlaudanine is only detected in CNMT-suppressed plants; Papaver somniferum [Desgagne-Penix 2012]
- E204A (4-6% of wild-type activity); Coptis japonica [Bennett 2018]
- E204G (mutation to the corresponding residue of Papaver somniferum reticuline N-methyltransferase. Mutant shows a weak activity with (S)-coclaurine and a more substantial activity with (S)-N-methylcoclaurine. Compared to wild-type, activity with (S)-reticuline is 35fold improved); Coptis japonica [Morris 2020]
- E207A (60-75% of wild-type activity); Coptis japonica [Bennett 2018]
- F332A (0.6% of wild-typ activity with substrate coclaurine); Coptis japonica [Bennett 2018]
- G331A (negligible effect on activity); Coptis japonica [Bennett 2018]
- H208A (1% of wild-type activity with substrate heliamine, 4% with substrate coclaurine, respectively); Coptis japonica [Bennett 2018]
- R330A (negligible effect on activity); Coptis japonica [Bennett 2018]
- W329A (4% of wild-type activity with substrate heliamine, 0.5% with substrate coclaurine, respectively); Coptis japonica [Bennett 2018]
- Y328A (5% of wild-type activity with substrate heliamine, 10% with substrate coclaurine, respectively); Coptis japonica [Bennett 2018]

Subunits:
- x * 41080, calculated from sequence; Stephania intermedia [Zhao 2019]
- x * 41600, calculated from sequence; Stephania intermedia [Zhao 2019]
- homotetramer (alpha, 4 * 45000, SDS-PAGE); Coptis japonica [Choi 2001]
- tetramer (4 * 45000, SDS-PAGE); Coptis japonica [Choi 2001]

Molecular weight:
- 160000 Da (gel filtration); Coptis japonica [Choi 2001]
- 44000 Da (recombinant protein, gel filtration and SDS-PAGE); Escherichia coli [Lee 2008]
- 45000 Da (4 * 45000, SDS-PAGE); Coptis japonica [Choi 2001]
- 45000 Da (alpha, 4 * 45000, SDS-PAGE); Coptis japonica [Choi 2001]
- 83000 Da (gel filtration HPLC); Tinospora cordifolia [Loeffler 1995]
- 87000 Da (gel filtration); Tinospora cordifolia [Loeffler 1995]

pH optimum:
- 7; Coptis japonica [Choi 2001, Choi 2002]
- 7 (50% activity at pH 6.0 and 9.0); Coptis japonica [Choi 2001]
- 8.6 (narrow optimum); Tinospora cordifolia [Loeffler 1995]

pH range:
- 6-9 (about 50% of maximal activity at pH 6.0 and 9.0); Coptis japonica [Choi 2001]
- 6-9.5; Tinospora cordifolia [Loeffler 1995]
- 6.5-8 (about 50% of maximal activity at pH 6.5 and at pH 8.0); Coptis japonica [Choi 2002]

Temperature optimum:
- 34-37 °C (23fold purified enzyme preparation, pH 9.0); Tinospora cordifolia [Loeffler 1995]

pI:
- 4.2 (chromatofocusing); Coptis japonica [Choi 2001]
- 6 (calculated from sequence); Stephania intermedia [Zhao 2019]
- 6.4 (calculated from sequence); Stephania intermedia [Zhao 2019]

Crystal structure:
- in complex with S-adenosyl-L-homocysteine and N-methylheliamine. Molecular modeling of structure with natural substrate coclaurine.Both enantiomers of coclaurine can be accommodated in the CNMT active site; Coptis japonica [Bennett 2018]

Cloning:
- canadine-producing Saccharomyces cerevisiae strain harbors expression cassettes for seven heterologous enzymes: Papaper somniferum norcoclaurine 6-O-methyltransferase (Ps6OMT), Papaver somniferum 3'-hydroxy-N-methylcoclaurine 4'-O-methyltransferase 2 (Ps4'OMT), Papapver somniferum coclaurine N-methyltransferase (PsCNMT), Papaver somniferum berberine bridge enzyme (PsBBE), Thalictrum flavum scoulerine 9-O-methyltransferase (TfS9OMT), Thalictrum flavum canadine synthase (TfCAS), and Arabidopsis thaliana cytochrome P450 reductase 1 (CPR). The expression cassettes for the methyltransferases Ps6OMT, PsCNMT, and Ps4'OMT and the cytochrome P450 reductase CPR were chromosomally integrated, TfS9OMT and TfCAS are expressed from a high-copy plasmid, and PsBBE is expressed from a second high-copy plasmid; Papaver somniferum [Galanie 2015]
- expressed in Escherichia coli; Papaver somniferum, Coptis japonica [Liscombe 2007, Chang 2015]
- expressed in Escherichia coli from the Salmonella enterica prpBCDE promoter, comparison to expression products derived from the strongest IPTG-inducible promoter PT7, DH10B strain used for DNA-manipulations, BLRDE3 strain host for pPro and T7 expression systems; Escherichia coli [Lee 2008]
- expressed in Escherichia coli, recombinant CNMT protein; Coptis japonica [Ikezawa 2008]
- expression in Escherichia coli; Coptis japonica [Choi 2002, Bennett 2018]
- isolation of molecular clones; Papaver somniferum [Facchini 2003]
- real-time quantitative PCR analysis of target gene transcript levels, comparison of target gene transcript levels and papaverine content in individual opium poppy plants infiltrated with Agrobacterium tumefaciens harboring control and gene-specific pTRV2 constructs; Papaver somniferum [Desgagne-Penix 2012]

Purification:
- 30-50% ammonium sulfate, Phenyl Sepharose, Q-Sepharose, Mono Q, Mono P, 343fold purification; Coptis japonica [Choi 2001]
- 40% ammonium sulfate, Phenyl Sepharose, TSK Fraktogel, Mono Q, Affinity gel, disc electrophoresis, 115fold purification; Tinospora cordifolia [Loeffler 1995]
- recombinant enzyme; Coptis japonica [Choi 2002]
- recombinant protein, gel filtration; Escherichia coli [Lee 2008]

Application:
- biotechnology (CNMT should be quite useful for biotransformation of the intermediates of alkaloid biosynthesis to N-methyltransferred products); Coptis japonica [Choi 2002]
- medicine (a Saccharomyces cerevisiae strain is engineered to express seven heterologous enzymes (Papaper somniferum norcoclaurine 6-O-methyltransferase (Ps6OMT), Papaver somniferum 3'-hydroxy-N-methylcoclaurine 4'-O-methyltransferase 2 (Ps4'OMT), Papapver somniferum coclaurine N-methyltransferase (PsCNMT), Papaver somniferum berberine bridge enzyme (PsBBE), Thalictrum flavum scoulerine 9-O-methyltransferase (TfS9OMT), Thalictrum flavum canadine synthase (TfCAS), and Arabidopsis thaliana cytochrome P450 reductase 1 (CPR)), resulting in protoberberine alkaloid production from a simple benzylisoquinoline alkaloid precursor. A number of strategies are implemented to improve flux through the pathway, including enzyme variant screening, genetic copy number variation, and culture optimization. This leads to an over 70-fold increase in canadine titer up to 1.8 mg/l. Increased canadine titers enable extension of the pathway to produce berberine, a major constituent of several traditional medicines in a microbial host. This strain is viable at pilot scale); Papaver somniferum [Galanie 2015]

Names used:
- (S)-Coclaurine N-methyltransferase; Papaver somniferum [Samanani 2006, Liscombe 2007]
- 6OMT; Papaver somniferum [Desgagne-Penix 2012]
- CjCNMT; Coptis japonica [Ikezawa 2008]
- CMT; Escherichia coli [Lee 2008]
- CNMT; Coptis japonica, Papaver somniferum, Stephania intermedia [Choi 2001, Choi 2002, Facchini 2003, Samanani 2006, Liscombe 2007, Desgagne-Penix 2012, Chang 2015, Pathak 2013, Zhao 2019]
- CNMT protein; Coptis japonica [Ikezawa 2008]
- coclaurine N-methyltransferase; Coptis japonica, Escherichia coli, Papaver somniferum [Choi 2002, Lee 2008, Desgagne-Penix 2012, Chang 2015]
- coclaurine-N-methyltransferase; Papaver somniferum [Pathak 2013]
- FspC; Aspergillus fumigatus [Baccile 2016]
- S-adenosyl-L-methionine:coclaurine N-methyltransferase; Coptis japonica [Choi 2002]

References:
[Loeffler 1995] Loeffler, S.; Deus-Neumann, B.; Zenk, M.H. S-Adenosyl-L-methionine:(S)-coclaurine-N-methyltransferase from Tinospora cordifolia (1995), Phytochemistry, 38, 1387-1395.
[Stadler 1990] Stadler, R.M.; Zenk, M.H. A revision of the generally accepted pathway for the biosynthesis of the benzyltetrahydroisoquinoline alkaloid reticuline (1990), Liebigs Ann. Chem., 1990, 555-562.
[Choi 2001] Choi, K.B.; Morishige, T.; Sato, F. Purification and characterization of coclaurine N-methyltransferase from cultured Coptis japonica cells (2001), Phytochemistry, 56, 649-655.
[Choi 2002] Choi, K.B.; Morishige, T.; Shitan, N.; Yazaki, K.; Sato, F. Molecular cloning and characterization of coclaurine N-methyltransferase from cultured cells of Coptis japonica (2002), J. Biol. Chem., 277, 830-835.
[Facchini 2003] Facchini, P.J.; Park, S.U. Developmental and inducible accumulation of gene transcripts involved in alkaloid biosynthesis in opium poppy (2003), Phytochemistry, 64, 177-186.
[Samanani 2006] Samanani, N.; Alcantara, J.; Bourgault, R.; Zulak, K.G.; Facchini, P.J. The role of phloem sieve elements and laticifers in the biosynthesis and accumulation of alkaloids in opium poppy (2006), Plant J., 47, 547-563.
[Liscombe 2007] Liscombe, D.K.; Facchini, P.J. Molecular cloning and characterization of tetrahydroprotoberberine cis-N-methyltransferase, an enzyme involved in alkaloid biosynthesis in opium poppy (2007), J. Biol. Chem., 282, 14741-14751.
[Ikezawa 2008] Ikezawa, N.; Iwasa, K.; Sato, F. Molecular cloning and characterization of CYP80G2, a cytochrome P450 that catalyzes an intramolecular C-C phenol coupling of (S)-reticuline in magnoflorine biosynthesis, from cultured Coptis japonica cells (2008), J. Biol. Chem., 283, 8810-8821.
[Lee 2008] Lee, S.K.; Keasling, J.D. Heterologous protein production in Escherichia coli using the propionate-inducible pPro system by conventional and auto-induction methods (2008), Protein Expr. Purif., 61, 197-203.
[Desgagne-Penix 2012] Desgagne-Penix, I.; Facchini, P. Systematic silencing of benzylisoquinoline alkaloid biosynthetic genes reveals the major route to papaverine in opium poppy (2012), Plant J., 72, 331-344.
[Chang 2015] Chang, L.; Hagel, J.M.; Facchini, P.J. Isolation and characterization of O-methyltransferases involved in the biosynthesis of glaucine in Glaucium flavum (2015), Plant Physiol., 169, 1127-1140.
[Pathak 2013] Pathak, S.; Lakhwani, D.; Gupta, P.; Mishra, B.; Shukla, S.; Asif, M.; Trivedi, P. Comparative transcriptome analysis using high papaverine mutant of Papaver somniferum reveals pathway and uncharacterized steps of papaverine biosynthesis (2013), PLoS ONE, 8, e65622.
[Galanie 2015] Galanie, S.; Smolke, C. Optimization of yeast-based production of medicinal protoberberine alkaloids (2015), Microb. Cell Fact., 14, 144 .
[Bennett 2018] Bennett, M.R.; Thompson, M.L.; Shepherd, S.A.; Dunstan, M.S.; Herbert, A.J.; Smith, D.R.M.; Cronin, V.A.; Menon, B.R.K.; Levy, C.; Micklefield, J. Structure and biocatalytic scope of coclaurine N-methyltransferase (2018), Angew. Chem. Int. Ed. Engl., 57, 10600-10604 .
[Zhao 2019] Zhao, W.; Shen, C.; Zhu, J.; Ou, C.; Liu, M.; Dai, W.; Liu, X.; Liu, J. Identification and characterization of methyltransferases involved in benzylisoquinoline alkaloids biosynthesis from Stephania intermedia (2019), Biotechnol. Lett., 42, 461-469 .
[Baccile 2016] Baccile, J.A.; Spraker, J.E.; Le, H.H.; Brandenburger, E.; Gomez, C.; Bok, J.W.; Macheleidt, J.; Brakhage, A.A.; Hoffmeister, D.; Keller, N.P.; Schroeder, F.C. Plant-like biosynthesis of isoquinoline alkaloids in Aspergillus fumigatus (2016), Nat. Chem. Biol., 12, 419-424 .
[Morris 2020] Morris, J.; Yu, L.; Facchini, P. A single residue determines substrate preference in benzylisoquinoline alkaloid N-methyltransferases (2020), Phytochemistry, 170, 112193 .